Organism: Actinobacillus pleuropneumoniae serotype 7 (strain AP76)

Member: Bifunctional protein GlmU, gene glmU (APP7_0633), UniProt B3H116, EC 2.7.7.23, 2.3.1.157
  alpha-D-glucosamine 1-phosphate + acetyl-CoA = N-acetyl-alpha-D-glucosamine 1-phosphate + CoA + H(+) [RHEA:13725]
  N-acetyl-alpha-D-glucosamine 1-phosphate + UTP + H(+) = UDP-N-acetyl-alpha-D-glucosamine + diphosphate [RHEA:13509]
  Cofactors: Mg(2+)
  Location: Cytoplasm
  Function: Catalyzes the last two sequential reactions in the de novo biosynthetic pathway for UDP-N-acetylglucosamine (UDP-GlcNAc). The C-terminal domain catalyzes the transfer of acetyl group from acetyl coenzyme A to glucosamine-1-phosphate (GlcN-1-P) to produce N-acetylglucosamine-1-phosphate (GlcNAc-1-P), which is converted into UDP-GlcNAc by the transfer of uridine 5-monophosphate (from uridine 5-triphosphate), a reaction catalyzed by the N-terminal domain.
  Evidence for the pathway: by sequence model
Member: Lipid-A-disaccharide synthase, gene lpxB (APP7_0007), UniProt B3GZJ7, EC 2.4.1.182
  a lipid X + a UDP-2-N,3-O-bis[(3R)-3-hydroxyacyl]-alpha-D-glucosamine = a lipid A disaccharide + UDP + H(+) [RHEA:67828]
  Function: Condensation of UDP-2,3-diacylglucosamine and 2,3-diacylglucosamine-1-phosphate to form lipid A disaccharide, a precursor of lipid A, a phosphorylated glycolipid that anchors the lipopolysaccharide to the outer membrane of the cell.
  Evidence for the pathway: by sequence model

Pathway: LPS lipid A biosynthesis (bacterial outer membrane biogenesis) in Actinobacillus pleuropneumoniae serotype 7 (strain AP76).
